MNXR196554: reaction in the MetaNetX namespace

Reaction: chi,chi-caroten-18-oate (MNXM13311) + H(+) (MNXM1) + H2O (WATER) = O2 (MNXM735438) + chi,chi-Caroten-18-ol (MNXM9723)
Mass and charge balanced.
Compounds:
- chi,chi-caroten-18-oate (MNXM13311; metacycM:CPD-11460), C40H45O2, charge -1, SMILES CC1=CC=C(/C=C/C(C)=C/C=C/C(C)=C/C=C/C=C(C)/C=C/C=C(C)/C=C/C2=CC=C(C(=O)[O-])C(C)=C2C)C(C)=C1C
- H(+) (MNXM1; mnx:PROTON), H, charge 1, SMILES [H+]
- H2O (WATER; mnx:WATER), H2O, charge 0, SMILES [H]O[H]
- O2 (MNXM735438; chebi:15379), O2, charge 0, SMILES O=O
- chi,chi-Caroten-18-ol (MNXM9723; chebi:177826), C40H48O, charge 0, SMILES CC1=CC=C(/C=C/C(C)=C/C=C/C(C)=C/C=C/C=C(C)/C=C/C=C(C)/C=C/C2=CC=C(CO)C(C)=C2C)C(C)=C1C

The same reaction in each source database:
- MetaCyc RXN-10651: 18-hydroxyrenierapurpurin + dioxygen => chi,chi-caroten-18-oate + H2O + H+
